Regulator: AminoAcids
Type: stimulus
Organism: Homo sapiens
Identifier: SIGNOR-ST5

Targets:
- AminoAcids (stimulus) up-regulates LAMTOR (complex) (indirect); target in mTORC1. PMID 20381137
- AminoAcids (stimulus) up-regulates RAG2 (indirect). PMID 22790199